Crp regulon
Cyanothece sp. PCC 7425, RegPrecise 3

Effector: Cyclic 3',5'-AMP
Regulator family: CRP
Regulator locus tag: Cyan7425_1533
Regulog: Crp - Cyanobacteria
Regulator type: Transcription factor
Regulation mode: repressor (activator)
Size: 13 genes in 10 operons
Method: comparative genomics reconstruction; positions are relative to the first gene's start codon

Regulated operons:
Operon serS
  Site: TGTGATACATCACACC at -420 (score 3.7)
  serS (Cyan7425_4645): Seryl-tRNA synthetase (EC 6.1.1.11)
Operon hesB
  Site: AGCGATCAAAATCATC at -227 (score 4.2)
  hesB (Cyan7425_4803): Nitrogen fixation related protein
Operon Cyan7425_4795
  Site: TCTGAGCTGAAACACG at -208 (score 3.8)
  Cyan7425_4795: Mo-dependent nitrogenase family protein
Operon SYNPCC7002_A1600
  Site: TGTGATCTCAGTCATG at -102 (score 4.4)
  SYNPCC7002_A1600 (Cyan7425_5163): Conserved hypothetical protein
Operon ppa
  Site: ACTGATTAAGGGCACT at -273 (score 3.7)
  ppa (Cyan7425_1645): inorganic pyrophosphatase
Operon nifB-nifS-nifU
  Site: ACTGTTATAAAGCACC at -40 (score 3.9)
  nifB (Cyan7425_2361): FeMo nitrogenase cofactor biosynthesis protein
  nifS (Cyan7425_2362): Cysteine desulfurase (EC 2.8.1.7)
  nifU (Cyan7425_2363): Nitrogen fixation protein
Operon cupA
  Site: TGTGATTTTGATCAAC at -303 (score 4.7)
  cupA (Cyan7425_4859): Carbon dioxide hydration protein
Operon Cyan7425_1076-SYNPCC7002_A2113
  Site: AGTGATCAAAGTCATG at -107 (score 4.8)
  Cyan7425_1076: Hypothetical protein
  SYNPCC7002_A2113 (Cyan7425_1077): Transglutaminase-like protein
Operon sigF
  Site: TGTGTTCTAGATCACT at -91 (score 4.4)
  sigF (Cyan7425_3949): RNA polymerase sigma-37
Operon rlpA
  Site: CGTGATTCGGATCACA at -328 (score 4.2)
  rlpA (Cyan7425_3340): Predicted lipoprotein A
